Pik3r2: innate immunity interactions
Curated in InnateDB. Organism: Mus musculus.

- Icos physically associates with Pik3r2 in the presence of Lck (physical association; Lck as stimulator). 3 hybrid method, PMID 17014982